# 5-Hydroxypentanoyl-CoA
KEGG compound C03237

Properties:
Formula: C26H44N7O18P3S
Exact mass: 867.1676
Mol weight: 867.65

Reactions:
Acetyl-CoA + 5-Hydroxypentanoate <=> Acetate + 5-Hydroxypentanoyl-CoA (R04057, EC 2.8.3.14)

Classification:
Lipids > FA  Fatty acyls > FA07 Fatty esters > FA0705 Fatty acyl CoAs

Cross-references:
PubChem: 6107
ChEBI: 15501
LIPIDMAPS: LMFA07050269
J-GLOBAL: J2.741.421D
